Type: protein
Organism: Homo sapiens

Targets:
[this protein] up-regulates SMAD3 by binding; target in SMAD3/SMAD4. PMID 12917407
[this protein] up-regulates SMAD4 by binding; target in SMAD3/SMAD4. PMID 12917407
[this protein] is a component of NPC (complex). PMID 27016207
[this protein] up-regulates the activity of SMAD3/SMAD4 (complex) by relocalization. PMID 12917407

Regulator: NUP214
Identifier: P35658
Protein name: Nuclear pore complex protein Nup214